1-menaphthyl sulfate
Homo sapiens, Comparative Toxicogenomics Database, MeSH C008348

Interactions in context:
- GSTT2 protein affects the metabolism of 1-menaphthyl sulfate (PMID 9037717)
